Spib (MGI:MGI:892986)
GO-CAM causal activity model. Organism: Mus musculus.

Annotated activities:
- Spib has DNA-binding transcription factor activity [direct assay: PMID 11980719]
- Spib acts causally upstream of or within regulation of DNA-templated transcription [direct assay: PMID 11980719]
- Spib acts causally upstream of or within macrophage differentiation [direct assay: PMID 11980719]
Other statements:
- Spib (part of transcription regulator complex) [curator inference: PMID 11980719]